methylmercury hydroxide
Mus musculus, Comparative Toxicogenomics Database, MeSH C020771

Methylmercury hydroxide results in increased expression of mRNA:
- Bbx, Bmp2, Cdkn1a, Crygc, Eif2ak1, Elavl4, Foxf1, Gpx2, Otx2, Parp1, Sall1, Sema4d, Trp53, Trp53bp1 (PMID 20493249)
- Gclc (PMID 8806884)

Methylmercury hydroxide results in decreased expression of mRNA:
- Bcl11a, Mb, Neurod4 (PMID 20493249)

Interactions in context:
- GCLC protein affects the susceptibility to methylmercury hydroxide (PMID 8806884)

Effects on cell and tissue processes:
- methylmercury hydroxide affects embryo implantation, in Embryonic Structures (PMID 1238902)
